HAT1
Organism: Homo sapiens
Identifier: O14929
Protein name: Histone acetyltransferase type B catalytic subunit

Regulation collected from pathway and interaction resources:
1. PRKAA1 (5'-AMP-activated protein kinase catalytic subunit alpha-1) activates HAT1 [PhosphoSite, SIGNOR; PMID 28143904]
2. PRKAA1+PRKAA2+PRKAB1+PRKAB2+PRKAG1+PRKAG2+PRKAG3 complex activates HAT1 [SIGNOR; PMID 28143904]
3. PRKAG2 (5'-AMP-activated protein kinase subunit gamma-2) acts on HAT1 [SIGNOR; PMID 28143904]
4. RBBP7 (Histone-binding protein RBBP7) activates HAT1 [SIGNOR; PMID 28143904]
5. Signalling regulators without a cited paper, each activates HAT1: PTPN5, PTPRR, STAMBPL1, UBE3A, UXT [Cui2007, Wang]
6. ESR1 (Estrogen receptor) regulates transcription of HAT1 [HTRIdb; PMID 18414489]
7. GATA3 (Trans-acting T-cell-specific transcription factor GATA-3) induces transcription of HAT1 [HTRI, HTRIdb, DoRothEA confidence D; PMID 19559773]
8. HIF1A (Hypoxia-inducible factor 1-alpha) regulates transcription of HAT1 [PAZAR; PMID 21447827]
9. Transcription factors without a cited paper, each regulates transcription of HAT1: E2F1 [PAZAR, RegNetwork, TRED, DoRothEA confidence A]
10. hsa-miR-486 targets the mRNA of HAT1 [miRTarBase; PMID 33244226]
11. Phosphorylation at Ser190 by PRKAG2 [PhosphoSite, SIGNOR; PMID 28143904]; PRKAG1 [PhosphoSite, SIGNOR; PMID 28143904]; PRKAG3 [PhosphoSite, SIGNOR; PMID 28143904]; PRKAA1 [PhosphoSite, SIGNOR; PMID 28143904]; PRKAB1 [PhosphoSite, SIGNOR; PMID 28143904]; PRKAB2 [PhosphoSite, SIGNOR; PMID 28143904]; PRKAA2 [PhosphoSite, SIGNOR; PMID 28143904]
12. Binding partners, no direction known: ATG10 [SPIKE; PMID 20562859]; CAV1 [Cui2007, Wang]; CIR1 [Cui2007, Wang]; DVL1 [Cui2007, Wang]; KAT7 [Cui2007, Wang]; RANBP9 [Cui2007, Wang]; RBBP4 [HINT, IntAct; PMID 33961781, 25416956]; RPS6KA1 [Cui2007, Wang]; RPS6KA3 [Cui2007, Wang]; SMO [Cui2007, Wang]; SNX1 [Cui2007, Wang]

Intercellular roles and location: intracellular, receptor
NetPath pathways: Epidermal growth factor receptor (EGFR)